# DPPA4
Organism: Homo sapiens
Identifier: Q7L190
Protein name: Developmental pluripotency-associated protein 4

Regulation collected from pathway and interaction resources:
1. POU5F1 (POU domain, class 5, transcription factor 1) induces transcription of DPPA4 [ExTRI, NTNU.Curated, SIGNOR; PMID 16846370, 17068183, 18366076]
2. SOX2 (Transcription factor SOX-2) induces transcription of DPPA4 [ExTRI, NTNU.Curated; PMID 16846370, 18366076]
3. NANOG (Homeobox protein NANOG) induces transcription of DPPA4 [ExTRI, NTNU.Curated; PMID 16846370]
4. POU5F1+SOX17 complex induces transcription of DPPA4 [SIGNOR; PMID 31583686]
5. POU5F1+SOX2 complex induces transcription of DPPA4 [SIGNOR; PMID 31583686]
6. Binding partners, no direction known: CRK [HINT, HPRD, IntAct, SPIKE; PMID 26871637, 16189514, 16713569]; DPPA2 [HPRD, SPIKE; PMID 16189514]; EMD [HPRD, SPIKE; PMID 16169070]; LDOC1 [HPRD, HuRI, IntAct, SPIKE; PMID 16189514, 25416956, 32296183]; SH3GL1 [HINT, HPRD, HuRI, IntAct, Lit-BM-17, SPIKE; PMID 33961781, 16169070, 21516116, 21900206, 32296183, 26186194, 26687479]; SH3GL3 [HPRD, SPIKE; PMID 16169070, 16713569]; VIM [HPRD, SPIKE; PMID 16169070]

Intercellular roles and location: intracellular